Ortholog: hyaluronan and proteoglycan link protein 3
KEGG ortholog K06852
Symbol: HAPLN3

## Functional classification
KEGG Orthology (KO) > Brite Hierarchies > Protein families: signaling and cellular processes > Exosome
Exosome > Exosomal proteins > Exosomal proteins of breast milk

## Genes in model organisms
Homo sapiens (human): HAPLN3
Mus musculus (house mouse): Hapln3
Rattus norvegicus (rat): Hapln3
Danio rerio (zebrafish): hapln3

## References
Spicer AP et al. A hyaluronan binding link protein gene family whose members are physically linked adjacent to chondroitin sulfate proteoglycan core protein genes: the missing links. J Biol Chem 278:21083-91 (2003) doi:10.1074/jbc.M213100200
